GSNO (cpd28136) in ModelSEED biochemistry

formula C10H15N4O7S, charge -1, mass 336.0; SMILES [NH3+][C@@H](CCC(=O)N[C@@H](CSN=O)C(=O)NCC(=O)[O-])C(=O)[O-]; InChIKey HYHSBSXUHZOYLX-WDSKDSINSA-M

Synonyms: (2S)-2-ammonio-5-{[(2S)-1-[(carboxylatomethyl)amino]-3-(nitrosothio)-1-oxopropan-2-yl]amino}-5-oxopentanoate; (2S)-2-azaniumyl-5-{[(2R)-1-[(carboxylatomethyl)amino]-3-(nitrososulfanyl)-1-oxopropan-2-yl]amino}-5-oxopentanoate; S-nitrosoglutathione; GSNO(1-); L-gamma-glutamyl-S-nitroso-L-cysteinylglycine(1-); S-Nitrosoglutathione

MetaCyc S-NITROSOGLUTATHIONE; ChEBI 145544

Formed in:
- GSH + NO => H+ + GSNO (rxn30499)
- NAD + GSNHOH <=> NADH + H+ + GSNO (rxn45723)
Consumed in:
- NADPH + H+ + GSNO => NADP + glutathione sulfinamide (rxn55477)